tetrachlorohydroquinone reductive dehalogenase
Rhea reaction RHEA:56828

Enzyme classification: EC 1.21.4.5, tetrachlorohydroquinone reductive dehalogenase
Equation: 2,3,6-trichlorohydroquinone + glutathione disulfide + chloride = 2,3,5,6-tetrachlorohydroquinone + 2 glutathione
Left side:
- 2,3,6-trichlorohydroquinone [2,3,6-trichloro-4-hydroxyphenolate]: CHEBI:141023; formula C6H2Cl3O2, charge -1; SMILES [O-]c1c(Cl)cc(O)c(Cl)c1Cl
- glutathione disulfide [glutathione disulfide(2−)]: CHEBI:58297; formula C20H30N6O12S2, charge -2; SMILES [NH3+][C@@H](CCC(=O)N[C@@H](CSSC[C@H](NC(=O)CC[C@H]([NH3+])C(=O)[O-])C(=O)NCC(=O)[O-])C(=O)NCC(=O)[O-])C(=O)[O-]
- chloride: CHEBI:17996; formula Cl, charge -1; SMILES [Cl-]
Right side:
- 2,3,5,6-tetrachlorohydroquinone [2,3,5,6-tetrachlorobenzene-1,4-bis(olate)]: CHEBI:57994; formula C6Cl4O2, charge -2; SMILES [O-]c1c(Cl)c(Cl)c([O-])c(Cl)c1Cl
- 2 x glutathione [glutathionate(1−)]: CHEBI:57925; formula C10H16N3O6S, charge -1; SMILES [NH3+][C@@H](CCC(=O)N[C@@H](CS)C(=O)NCC(=O)[O-])C(=O)[O-]
Reaction SMILES (left to right): [O-]C1=C(Cl)C=C(O)C(Cl)=C1Cl.[NH3+][C@@H](CCC(=O)N[C@@H](CSSC[C@H](NC(=O)CC[C@H]([NH3+])C(=O)[O-])C(=O)NCC(=O)[O-])C(=O)NCC(=O)[O-])C(=O)[O-].[Cl-]>>[O-]C1=C(Cl)C(Cl)=C([O-])C(Cl)=C1Cl.[NH3+][C@@H](CCC(=O)N[C@@H](CS)C(=O)NCC(=O)[O-])C(=O)[O-].[NH3+][C@@H](CCC(=O)N[C@@H](CS)C(=O)NCC(=O)[O-])C(=O)[O-]
Status: approved, chemically balanced.
Cross-references: MetaCyc TECH1REDHAL-RXN; KEGG R05402

Enzymes curated in Swiss-Prot (1 proteins, 1 organisms):
- Sphingobium chlorophenolicum: pcpC, Tetrachloro-p-hydroquinone reductive dehalogenase (Q03520; physiological direction right-to-left; experimental; PMID:1459949, PMID:8931562)

Literature: PMID:8931562, PMID:1459949
